Equation: N(2)-(4-aminobutanoyl)-L-lysine + H2O = 4-aminobutanoate + L-lysine
Participants:
- N(2)-(4-aminobutanoyl)-L-lysine [N2-(4-aminobutanoyl)-L-lysinium]: CHEBI:143159; formula C10H22N3O3, charge 1; SMILES [NH3+]CCCC[C@H](NC(=O)CCC[NH3+])C(=O)[O-]
- H2O [water]: CHEBI:15377; formula H2O, charge 0; SMILES O
- 4-aminobutanoate [γ-aminobutyric acid zwitterion]: CHEBI:59888; formula C4H9NO2, charge 0; SMILES [NH3+]CCCC(=O)[O-]
- L-lysine [L-lysinium(1+)]: CHEBI:32551; formula C6H15N2O2, charge 1; SMILES [NH3+]CCCC[C@H]([NH3+])C(=O)[O-]
Reaction SMILES (left to right): [NH3+]CCCC[C@H](NC(=O)CCC[NH3+])C(=O)[O-].[H]O[H]>>[NH3+]CCCC(=O)[O-].[NH3+]CCCC[C@H]([NH3+])C(=O)[O-]
Status: approved, chemically balanced.

Enzymes curated in Swiss-Prot (2 proteins, 2 organisms):
- Homo sapiens (Human): PM20D2 (Q8IYS1; physiological direction left-to-right; experimental; PMID:24891507)
- Mus musculus (Mouse): Pm20d2 (A3KG59; physiological direction left-to-right; experimental; PMID:24891507)

Literature: PMID:24891507, PMID:5436646

Enzyme classification: EC 3.4.13.4, Xaa-Arg dipeptidase
Rhea entry RHEA:59620.
